# NTAQ1
Organism: Homo sapiens

Complexes listed under this subunit:
NTAQ1 x2 [PDB; PDB:8jjy, PDB:6kgj, PDB:8jk2, PDB:8jju, PDB:8jk1, PDB:8jjw, PDB:8jji]